Relations of Homo sapiens FHL1 in PhosphoSitePlus, through Pathway Commons

FHL1 has its phosphorylation controlled by SRC [PMID 29434030].